Text mining of the figure suggests these Homo sapiens genes: TNF, NLRP3, GSDMD

Caption: Mechanistic diagram of pyroptosis Priming signals: pathogen-associated molecular patterns (PAMPs) or host-derived danger signaling molecules (DAMPs) activate pattern recognition receptors (PRRs), and the NF-κB pathway is activated, which allows the transcriptional expression of NLRP3 and inflammatory factor precursors. Activation signal: Potassium efflux caused by ATP binding to purinergic receptor P2 × 7 activates NLRP3 inflammasome. NLRP3, ASC and Caspase-1 assemble to form the NLRP3 inflammasome and activate Caspase-1. Activated Caspase-1 clears pro-IL-1β and pro-IL-18 precursors to convert them into mature functional proteins. In addition, activated Caspase-1 can also cleave GSDMD, and the GSDMD-NT will form a channel in the host cell membrane leading to the release of cytosolic contents
Paper: Recombinant SARS-Cov-2 spike protein S1 subunit upregulates P2 × 7-NLRP3 leading to macrophage pyroptosis promoting acute lung injury. Manlu Lu, et al. Respir Res. 2026 Jan 23;27(NA). PMC12911190, F1
Pathway figure: Recombinant SARS-Cov-2 spike protein S1 subunit upregulates P2 × 7-NLRP3 leading to macrophage pyroptosis promoting acute lung injury
